Regulated entity: TRIM29
Type: protein
Organism: Homo sapiens
Identifier: Q14134
Protein name: Tripartite motif-containing protein 29

Curated causal relations that act on it:
1. MAPKAPK2 (MAP kinase-activated protein kinase 2) up-regulates the activity of TRIM29 by phosphorylation at Ser550 (GYPSLMRsQSPKAQP).
  Evidence (PMID 24469230; Homo sapiens, HEK-293 cell; done): ATDC was phosphorylated directly by MAPKAP kinase 2 (MK2) at Ser550 in an ATM-dependent manner. Phosphorylation at Ser-550 by MK2 was required for the radioprotective function of ATDC.